Heterologous fibrin biopolymer as an emerging approach to peripheral nerve repair: a scoping review
Heterologous fibrin biopolymer as an emerging approach to peripheral nerve repair: a scoping review. Kevin Silva Muller, et al. J Venom Anim Toxins Incl Trop Dis. 2024;30:e20230060. PMC11019597, F3

Cellular and molecular events associated with muscle denervation and repair at the neuromuscular junction level. (A) Denervated, (B) healthy, and (C) HFB repaired neuromuscular junction. Following nerve injury, all components of the NMJ are hindered and the Agrin/LRP4/Musk/Rapsyn signaling pathway plays a significant role in the nAChRs cluster formation and NMJ maintenance.

Candidate Homo sapiens genes, from OCR of the figure and alias matching: LRP4, MMP3, MUSK
